RHEA:61896: betaenone C = betaenone A

Left side:
- betaenone C: CHEBI:145053; formula C21H34O5, charge 0; SMILES CC[C@@H](C)[C@@H]1[C@](C)(C(=O)/C=C\O)[C@H]2[C@H](C)C[C@@](C)(O)C[C@@H]2C(=O)[C@@]1(C)O
Right side:
- betaenone A: CHEBI:145055; formula C21H34O5, charge 0; SMILES CC[C@@H](C)[C@@H]1[C@]2(C)C(=O)/C(=C\O)[C@@](O)([C@H]3C[C@](C)(O)C[C@@H](C)[C@@H]32)[C@@]1(C)O
Reaction SMILES (left to right): [H][C@]12[C@H](C)C[C@@](C)(O)C[C@]1([H])C(=O)[C@@](C)(O)[C@H]([C@H](C)CC)[C@]2(C)C(=O)/C=C\O>>[H][C@]12C[C@](C)(O)C[C@@]([H])(C)[C@]1([H])[C@@]1(C)C(=O)/C(=C\O)[C@]2(O)[C@@](C)(O)[C@]1([H])[C@H](C)CC
Status: approved, chemically balanced.

Enzymes curated in Swiss-Prot (2 proteins, 2 organisms):
- Parastagonospora nodorum (strain SN15 / ATCC MYA-4574 / FGSC 10173) (Glume blotch fungus) (Phaeosphaeria nodorum): sthB, FAD-linked oxidoreductase sthB (Q0UK53; physiological direction left-to-right; experimental; PMID:31553484)
- Neocamarosporium betae (Beet black rot fungus) (Pleospora betae): orf1, FAD-linked oxidoreductase orf1 (A0A0C6E5D0; physiological direction left-to-right; by similarity)

Literature: PMID:31553484, PMID:25530455
